N(1)-methylpseudouridine(1191) in yeast 18S rRNA (cpd42575) in ModelSEED biochemistry

Formed in:
- S-Adenosyl-L-methionine + pseudouridine(1191) in yeast 18S rRNA <=> S-Adenosyl-homocysteine + H+ + N(1)-methylpseudouridine(1191) in yeast 18S rRNA (rxn53681)
Consumed in:
- S-Adenosyl-L-methionine + N(1)-methylpseudouridine(1191) in yeast 18S rRNA <=> H+ + 5-Methylthioadenosine + N(1)-methyl-N(3)-[(3S)-3-amino-3-carboxypropyl]pseudouridine(1191) in yeast 18S rRNA (rxn55435)